Reaction: N-acetyl-alpha-D-galactosamine (MNXM1105934) + (Gal)2(GlcNAc)1(S)1 (MNXM174016) = (Gal)2(GlcNAc)2(S)1 (MNXM174017) + H2O (WATER)
Not balanced or not checked.
Compounds:
- N-acetyl-alpha-D-galactosamine (MNXM1105934; chebi:40356), C8H15NO6, charge 0, SMILES CC(=O)N[C@@H]1[C@@H](O)[C@@H](O)[C@@H](CO)O[C@@H]1O
- (Gal)2(GlcNAc)1(S)1 (MNXM174016; seedM:cpd21662)
- (Gal)2(GlcNAc)2(S)1 (MNXM174017; seedM:cpd21725)
- H2O (WATER; mnx:WATER), H2O, charge 0, SMILES [H]O[H]

The same reaction in each source database:
- ModelSEED: H2O + (Gal)2(GlcNAc)2(S)1 = N-Acetyl-D-chondrosamine + (Gal)2(GlcNAc)1(S)1

Names: R_R07809_c

Source identifiers: ModelSEED rxn31533
MetaNetX MNXR179870
